CCDC190 (Homo sapiens): relations recorded in Comparative Toxicogenomics Database

CCDC190 is affected by 2,2',5,5'-tetrachlorobiphenyl [PMID 36804509]; S-(1,2-dichlorovinyl)-L-cysteine [PMID 35811015]; benzo[a]pyrene [PMID 27901495]; crocidolite asbestos [PMID 29523930]; folic acid [PMID 24657277]; lipopolysaccharide [PMID 35811015]; methotrexate [PMID 24657277]; silicon dioxide [PMID 23806026].